High-Throughput Proteomic Analysis of Human Dermal Fibroblast Response to Different Blood Derivatives: Autologous Topical Serum Derived from Plasma Rich in Growth Factors (PRGF) versus Leukocyte- and Platelet-Rich Plasma (L-PRP)
High-Throughput Proteomic Analysis of Human Dermal Fibroblast Response to Different Blood Derivatives: Autologous Topical Serum Derived from Plasma Rich in Growth Factors (PRGF) versus Leukocyte- and Platelet-Rich Plasma (L-PRP). Eduardo Anitua, et al. Biomolecules. 2022 Jul;12(7):1002. PMC9313262, F3

Ingenuity Pathway Analysis (IPA) of deregulated proteins related to hepatocyte growth factor (HGF) signaling in human dermal fibroblasts (HDFs) treated with Endoret serum (ES) extract. (A) The IPA upstream regulator analysis suggested that several HDF proteins deregulated in the ES treatment were related to the activation by HGF. IPA downstream analysis also showed that numerous deregulated proteins were associated with an induction of (B) fibroblast proliferation and (C) protein synthesis of HDFs treated with ES. Finally, when the upstream and downstream processes were correlated, certain relationships were observed for ES-treated HDFs, such as HGF with an induction of (D) fibroblast proliferation and (E) protein synthesis.

Automatic matches of the figure's words to Homo sapiens gene names (unchecked): VIM, PLAUR, VTN, SOD1, CCDC80, SERPINE1, CCNB1, CCND1, CALM1, PPAT, AURKA, YWHAH, CRK, NPM1, MAP2K3, CNBP, DCN, DKK1, GRN, COL1A2, COL1A1, INPPL1
